Etat Marbre
Organism: Homo sapiens
Source: DisGeNet, disease

Members (23):
ACHE, ADORA2A, ARC, ATXN7, CNR1, CRH, DRD1, DRD2, DRD3, FOLR1, FOSB, HTT, MICU1, NRG1, OPRM1, PDYN, SCN1A, SLC12A2, TSEN2, TSEN34, TSEN54, UTS2, XK